# Citramalyl-CoA
KEGG compound C00904

Properties
  Formula: C26H42N7O20P3S
  Exact mass: 897.1418
  Mol weight: 897.6329

Reactions
  Citramalyl-CoA <=> Itaconyl-CoA + H2O (R02490, EC 4.2.1.56)

Comment
  (3S)-Citramalyl-CoA
  (3R)-Citramalyl-CoA

Cross-references
  PubChem: 4159
  ChEBI: 15457
  PDB-CCD: CQM[PDBj]
  NIKKAJI: J2.730.993C
